Pathway: protein lipoylation via endogenous pathway
Organism: Flavobacterium psychrophilum (strain ATCC 49511 / DSM 21280 / CIP 103535 / JIP02/86)

Class: Protein modification

Sub-pathway: protein N(6)-(lipoyl)lysine from octanoyl-[acyl-carrier-protein]
Step 1 of 2: Octanoyltransferase, gene lipB (FP1201), UniProt A6GYW1, EC 2.3.1.181
  octanoyl-[ACP] + L-lysyl-[protein] = N(6)-octanoyl-L-lysyl-[protein] + holo-[ACP] + H(+) [RHEA:17665]
  Location: Cytoplasm
  Evidence for the pathway: by sequence model
Step 2 of 2: Lipoyl synthase, gene lipA (FP1469), UniProt A6GZL9, EC 2.8.1.8
  [[Fe-S] cluster scaffold protein carrying a second [4Fe-4S](2+) cluster] + N(6)-octanoyl-L-lysyl-[protein] + 2 oxidized [2Fe-2S]-[ferredoxin] + 2 S-adenosyl-L-methionine + 4 H(+) = [[Fe-S] cluster scaffold protein] + N(6)-[(R)-dihydrolipoyl]-L-lysyl-[protein] + 4 Fe(3+) + 2 hydrogen sulfide + 2 5'-deoxyadenosine + 2 L-methionine + 2 reduced [2Fe-2S]-[ferredoxin] [RHEA:16585]
  Cofactors: [4Fe-4S] cluster
  Location: Cytoplasm
  Function: Catalyzes the radical-mediated insertion of two sulfur atoms into the C-6 and C-8 positions of the octanoyl moiety bound to the lipoyl domains of lipoate-dependent enzymes, thereby converting the octanoylated domains into lipoylated derivatives.
  Evidence for the pathway: by sequence model
